Predicted pathways of lactate and pyruvate utilization in D
Comparative Proteomic Analysis of Desulfotomaculum reducens MI-1: Insights into the Metabolic Versatility of a Gram-Positive Sulfate- and Metal-Reducing Bacterium. Anne E. Otwell, et al. Front Microbiol. 2016;7:191. PMC4759654, F3

Predicted pathways of lactate and pyruvate utilization in D. reducens based on proteomic analysis. (A) Dred_0367-9 is proposed to perform lactate oxidation in D. reducens. These proteins share similarity with a lactate-oxidizing complex recently described in Acetobacterium woodii to operate through flavin-based electron bifurcation (FBEB) (Awo_c08730, 20, and 10; Weghoff et al., ). Similarity between D. reducens proteins and those from A. woodii is displayed as percent sequence identity across percent query coverage (http://blast.ncbi.nlm.nih.gov). (B) Model of lactate and/or pyruvate utilization in D. reducens. In lactate-fed cultures, lactate is oxidized to pyruvate. Pyruvate is then converted to acetate (along with CO2 or formate), and H2 is produced during pyruvate fermentation. In lactate-fed conditions, H2 is not formed, and instead reduced ferredoxin could be utilized in other pathways, including the lactate oxidation pathway. Pathways predicted to be involved in lactate-fed cultures are denoted with a blue L. Pathways predicted to be involved in pyruvate-fed fermentative cultures are denoted with a green F. Abundance comparisons for proteins displayed are in Supplementary Table .
